A core of kinase-regulated interactomes defines the neoplastic MDSC lineage
A core of kinase-regulated interactomes defines the neoplastic MDSC lineage. Maria Gato-Cañas, et al. Oncotarget. 2015 Sep 29;6(29):27160-27175. PMC4694980, F6

Ingenuity Analysis interactome linking ERK and PKCs with protection against oxidative stress, mitochondrial electron transport and NADPH oxidase activity, the pentose phosphate pathway and ROS generation. Regulatory kinases are encircled in blue. Nodes in red, up-regulated proteins. Nodes in green, down-modulated proteins. In white, predicted protein nodes; A, activation; B, binding; C, causes/leads to; CC, chemical-chemical interaction; CP, chemical-protein interaction; E, expression; EC, enzyme catalysis; I, inhibition; L, proteolysis; LO, localization; M, biochemical modification; MB, group/complex; P, phosphorylation/dephosphorylation; PD Protein-DNA binding; PP Protein-Protein binding; PR Protein-RNA binding; RB Regulation of Binding; RE Reaction; RR RNA-RNA Binding; T Transcription; TR Translocation. Dash arrows, indirect interactions.

Candidate Homo sapiens genes, from OCR of the figure and alias matching: MTA1, MB, TRIR, ANXA4
